Organism: not recorded

Reactions catalysed
Uridine 5'-diphosphate + Water => Uridine 5'-monophosphate + Phosphoric acid
Uridine 5'-diphosphate + Water => Uridine 5'-monophosphate + Phosphate
Uridine triphosphate + Water => Uridine 5'-diphosphate + Phosphoric acid
Cytidine triphosphate + Water => CDP + Phosphate
CDP + Water => Cytidine monophosphate + Phosphate
dTDP + Water => 5-Thymidylic acid + Phosphate
Thymidine 5'-triphosphate + Water => dTDP + Phosphate

Enzyme or complex: Soluble calcium-activated nucleotidase 1 (Calcium activated nucleotidase 1, CANT1, UniProt E1BGL5)